# Helicases
Organism: Homo sapiens
Source: HGNC, mainclass

Members (10):
CHD2, CHD7, FBH1, HELB, NCL, PIF1, RUVBL1, RUVBL2, TWNK, XRCC6